Regulon: MhpR regulon
Species: Roseiflexus sp. RS-1
Database: RegPrecise 3
Biological process: Utilization of aromatic compounds
Regulator family: IclR
Regulator locus tag: RoseRS_2571
Regulog: MhpR - Chloroflexia
Regulator type: Transcription factor
Regulation mode: repressor
Size: 11 genes in 1 operons
Method: comparative genomics reconstruction; positions are relative to the first gene's start codon

Regulated operons:
Operon hpaB-pheB-mhpR-mhpF-leuA-COG1853-pptA-mhpD-dmpC-mhpD2-Cagg_2040
  Site: CGTTCGACTATACCGAACA at -229 (score 5.8)
  hpaB (RoseRS_2569): 4-hydroxyphenylacetate 3-monooxygenase (EC 1.14.13.3)
  pheB (RoseRS_2570): Catechol 2,3-dioxygenase (EC 1.13.11.2)
  mhpR (RoseRS_2571): Predicted transcriptional regulator of aromatic compound utilization pathway, IclR family
  mhpF (RoseRS_2572): Acetaldehyde dehydrogenase, acetylating, (EC 1.2.1.10) in gene cluster for degradation of phenols, cresols, catechol
  leuA (RoseRS_2573): 4-hydroxy-2-oxovalerate aldolase (EC 4.1.3.-)
  COG1853 (RoseRS_2574): flavin reductase domain protein FMN-binding
  pptA (RoseRS_2575): 4-oxalocrotonate tautomerase (EC 5.3.2.-)
  mhpD (RoseRS_2576): 2-keto-4-pentenoate hydratase (EC 4.2.1.-)
  dmpC (RoseRS_2577): 2-hydroxymuconic semialdehyde dehydrogenase (EC 1.2.1.85)
  mhpD2 (RoseRS_2578): 2-keto-4-pentenoate hydratase (EC 4.2.1.-)
  Cagg_2040 (RoseRS_2579): hypothetical protein
